Molecular Pathways: Niches in Metastatic Dormancy
Molecular Pathways: Niches in Metastatic Dormancy. Kenji Yumoto, et al. Clin Cancer Res. ;20(13):3384-3389. PMC4079737, Figure 1

Tumor cells become and stay dormant via signaling from the surrounding tissue (niche). High levels of transforming growth factor beta-1 (TGF-β1) in the proximal region of primary tissue cause activation of Smad and upregulation of the apoptosis suppressor gene bcl2, which in turn induces dormancy in resident tumor cells. Tumor cells have also been shown to enter dormancy within dormant microvasculature, which is believed to occur because of characteristically low levels of TGF-β1 and periostin (POSTN). Osteoblast derived growth arrest specific 6 (GAS6), and stromal cell derived bone morphogenetic protein 7 (BMP7) in the bone marrow also induces tumor cell dormancy. GAS6 is recognized by tyrosine kinase receptor Axl, which activates the extracellular signal-regulated kinase (ERK) mitogen-activated protein kinase (MAPK) pathway. BMP7 is received by BMP receptor 2 (BMPR2), which causes activation of cell cycle inhibitor p21, upregulation of N-myc downstream-regulated gene 1 (NDRG1) and p38 MAPK phosphorylation. Strong evidence suggests tumor cells respond to external stimuli by shifting the balance of the ERK MAPK and p38 MAPK pathways: in dormant tumor cells the p38 MAPK pathway is generally more activated than ERK MAPK.

Text mining of the figure suggests these Homo sapiens genes: BCL2, BMPR2, NDRG1, BMP7, AXL, GAS6
